Olfr165 (MGI:MGI:3029999)
Organism: Mus musculus
Type: Gene Ontology causal activity model

Annotated activities:
- Or2m13 acts causally upstream of or within G protein-coupled receptor signaling pathway [sequence alignment: PMID 14611657]
- Or2m13 acts causally upstream of or within sensory perception of smell [sequence alignment: PMID 14611657]
- Or2m13 has olfactory receptor activity [sequence alignment: PMID 14611657]
Other statements:
- Or2m13 (located in membrane) [sequence alignment: PMID 14611657]